TRIM51 (Homo sapiens): relations recorded in Comparative Toxicogenomics Database

TRIM51 is affected by Arsenic [PMID 25304211]; aflatoxin B1 [PMID 27153756]; benzo[a]pyrene [PMID 22316170, 27901495]; cadmium atom [PMID 24376830]; paracetamol [PMID 26690555]; rifampicin [PMID 24552687].